RN7SL138P (Homo sapiens): relations recorded in Comparative Toxicogenomics Database

RN7SL138P is affected by S-(1,2-dichlorovinyl)-L-cysteine [PMID 35811015]; lipopolysaccharide [PMID 35811015].